Synaptic dysfunction
Key event 1944, AOP-Wiki

Level of organisation: Organ
Organ: principal neuronal circuit
Component: process decreased neurotransmitter release (MP:0003990), object CNS neuron (sensu Vertebrata) (CL:0000117), action decreased
Component: process increased synaptic depression (MP:0002916), object CNS neuron (sensu Vertebrata) (CL:0000117), action increased
Upstream events: Impaired axonial transport; Acetylcholinesterase (AchE) Inhibition; Loss of drebrin; Abnormality, dendritic spine morphology; Hyperphosphorylation of Tau
Downstream events: Decrease of neuronal network function; Impaired axonial transport; impaired, Learning and memory; Cognitive Decline
Taxa (evidence): Human, rat, mouse (high)
Life stages: All life stages (high)
Sex: Unspecific (high)

Part of:
- A cholesterol/glucose dysmetabolism initiated Tau-driven AOP toward memory loss (AO) in sporadic Alzheimer's Disease with plausible MIE's plug-ins for environmental neurotoxicants (AOP 429, as key event)
- Neuron defect induced early behavioral change (AOP 471, as key event)
- Binding of chemicals to ionotropic glutamate receptors leads to impairment of learning and memory via loss of drebrin from dendritic spines of neurons (AOP 475, as key event)
- Inhibition of brain insulin-degrading enzyme (IDE) leads to cognitive decline (adult) (AOP 652, as key event)

How it works:
Synaptic dysfunction refers to the impairment or disruption of communication between neurons at synapses. It occurs when neurotransmitter release, receptor function, or synaptic structure is altered or damaged, leading to impaired signaling. Such dysfunction can contribute to various neurological and psychiatric conditions, including Alzheimer's disease, Parkinson's disease, depression, schizophrenia, and autism spectrum disorders.

How it is measured or detected:
- Electrophysiology (Patch Clamp, Field Potential Recording): Measures neurotransmition efficiency and receptor function by currents recordings. Evaluate synaptic plasticity, such as LTP and LTD
- Microdialysis or HPLC (High-Performance Liquid Chromatography): Quantifies neurotransmitter levels directly.
- Western Blot, ELISA: Evaluate proteins expression.
- Immunohistochemistry and imagings : Evaluate expression and locarization for pre- and post synaptic proteins, mitochondrial imaging, infkammation and immune responses using microscopies.
- Behavioral Tests (e.g., Morris Water Maze, Novel Object Recognition): Evaluate cognitive functions related to synaptic plasticity.
- Morphlogical changes: Electron Microscopy (EM): Visualize synaptic ultrastructure. Confocal or Two-photon Microscopy: Observe dendritic spine morphology and density changes. Golgi Staining: Analyze dendritic spine density and morphology.
- MRI, PET EEG

Taxonomic applicability:
Species applicability includes humans, using clinical assessments like neuroimaging, EEG, and cognitive tests; animal models (e.g., rodents) employing electrophysiological, behavioral, and biochemical assays; and cultured neuronal cells for molecular-level studies. Life-stage applicability covers developmental stages for neurodevelopmental disorders, adulthood for psychiatric and neurodegenerative diseases, and elderly populations for age-related cognitive decline. Experimental system applicability spans in vitro models for cellular mechanisms, ex vivo brain slices for electrophysiological studies, and in vivo animal models for behavioral and systemic analysis. Disease applicability involves neurological and psychiatric conditions such as Alzheimer's, Parkinson's, schizophrenia, depression, epilepsy, and autism spectrum disorders. Clearly defining these domains ensures accurate interpretation, facilitates translational research, and supports targeted therapeutic development for various neurological and psychiatric disorders.

References:
Jocelyn R Barnes , Bandhan Mukherjee , Ben C Rogers , Firoozeh Nafar , Madeline Gosse , Matthew P Parsons.,The Relationship Between Glutamate Dynamics and Activity-Dependent Synaptic Plasticity. J Neurosci. 2020 Apr 1;40(14):2793-2807.